One subsystem of iAM_Pk459, a genome-scale metabolic model of Plasmodium knowlesi strain H: 4 reactions and 4 genes.
The model file names no subsystems; reactions are grouped by the subsystem or pathway that their identifiers have in BiGG, VMH, KEGG or MetaCyc, so a group may be only a fragment of its pathway.

1. UDP-N-acetylglucosamine diphosphorylase, EC 2.7.7.23
   N-Acetyl-D-glucosamine 1-phosphate + H+ + UTP → Diphosphate + UDP-N-acetyl-D-glucosamine  (cytosol)
   Genes: PKNH_1257800 or PKNH_1015800

2. UTP-glucose-1-phosphate uridylyltransferase (irreversible), EC 2.7.7.9, 2.7.7.64
   D-Glucose 1-phosphate + H+ + UTP → Diphosphate + UDPglucose  (cytosol)
   Genes: PKNH_1257800 or PKNH_1015800

3. Glutamine-fructose-6-phosphate transaminase, EC 2.6.1.16
   D-Fructose 6-phosphate + L-Glutamine → D-Glucosamine 6-phosphate + L-Glutamate  (cytosol)
   Genes: PKNH_0609600

4. GDP-D-mannose dehydratase, EC 4.2.1.47
   GDP-D-mannose → GDP-4-dehydro-6-deoxy-D-mannose + H2O  (cytosol)
   Genes: PKNH_1426500

Genes: PKNH_1257800, PKNH_1015800, PKNH_0609600, PKNH_1426500

Subsystem: Cell Envelope Biosynthesis